Reaction: Heparan-sulfate-L-iduronate = Heparan-sulfate-D-glucuronate
Not balanced or not checked.

The same reaction in each source database:
- ModelSEED: Heparan-sulfate-D-glucuronate = Heparan-sulfate-L-iduronate

Names: polyglucuronate epimerase; 5.1.3.17-RXN.c; C-5 uronosyl epimerase; D-glucuronyl C-5 epimerase; heparosan epimerase; heparosan-N-sulfate-D-glucuronosyl 5-epimerase; heparosan-N-sulfate-glucuronate 5-epimerase; poly[(1,4)-beta-D-glucuronosyl-(1,4)-N-sulfo-alpha-D-glucosaminyl] glucurono-5-epimerase; poly[(1->4)-beta-D-glucuronosyl-(1->4)-N-sulfo-alpha-D-glucosaminyl] glucurono-5-epimerase; 5.1.3.17-RXN.g
EC numbers: 5.1.3.17 (heparosan-N-sulfate-glucuronate 5-epimerase)
Source identifiers: ModelSEED rxn18978, ModelSEED rxn18979
MetaNetX MNXR175229
